Reaction: Keratan sulfate II (core 2-linked), degradation product 1 (MNXM11999) + H2O (WATER) = Keratan sulfate II (core 2-linked), degradation product 2 (MNXM12000) + sulfate (MNXM58)
Not balanced or not checked.

The same reaction in each source database:
- BiGG: H+ + Keratan sulfate II (core 2-linked), degradation product 2 + Sulfate = H2O H2O + Keratan sulfate II (core 2-linked), degradation product 1

Names: Galactose-6-sulfate sulfatase, lysosomal

Source identifiers: BiGG S6TASE22ly
MetaNetX MNXR104222
